Reaction catalysed:
- O-phospho-L-threonine + H(+) = (R)-1-aminopropan-2-yl phosphate + CO2
Rhea reactions: O-phospho-L-threonine + H(+) = (R)-1-aminopropan-2-yl phosphate + CO2 (RHEA:11492)
Cofactors recorded on its proteins: pyridoxal 5'-phosphate (7)
Pathways recorded on its proteins:
- Cofactor biosynthesis; adenosylcobalamin biosynthesis (7)

Swiss-Prot proteins (7 in 7 organisms):
- Caldanaerobacter subterraneus subsp. tengcongensis (strain DSM 15242 / JCM 11007 / NBRC 100824 / MB4) (Thermoanaerobacter tengcongensis): cobD (Q8R5U4)
- Leptospira interrogans serogroup Icterohaemorrhagiae serovar Lai (strain 56601): cobDQ (Q8EXQ7)
- Pseudomonas aeruginosa (strain ATCC 15692 / DSM 22644 / CIP 104116 / JCM 14847 / LMG 12228 / 1C / PRS 101 / PAO1): cobC (Q9I468)
- Rhizobium meliloti (Ensifer meliloti) (Sinorhizobium meliloti): cobC (A0A499W357)
- Salmonella typhi: cobD (Q8Z8H8)
- Salmonella typhimurium (strain LT2 / SGSC1412 / ATCC 700720): cobD (P97084)
- Sinorhizobium sp: cobC (P21633)

This is EC 4.1.1.81, threonine-phosphate decarboxylase.
Other names: L-threonine O-3-phosphate carboxy-lyase; L-threonine-O-3-phosphate decarboxylase
Class: Lyases (EC 4.-.-.-) > Carbon-carbon lyases (EC 4.1.-.-) > Carboxy-lyases (EC 4.1.1.-)
Comments:
- Unable to decarboxylate the D-isomer of threonine O-3-phosphate.
- The product of this reaction, (R)-1-aminopropan-2-yl phosphate, is the substrate of EC 6.3.1.10, which converts adenosylcobyric acid into adenosylcobinamide phosphate in the anaerobic cobalamin biosynthesis pathway.
